# integrator complex subunit 8
KEGG ortholog K13145
Symbol: INTS8

Diseases:
- Neurodevelopmental disorder with structural brain abnormalities (H02470)

Functional classification:
- KEGG Orthology (KO) > Brite Hierarchies > Protein families: genetic information processing > Spliceosome
- Spliceosome > Other splicing related proteins > Proteins involved in snRNP biogenesis > Integrator complex

Genes in model organisms:
- Homo sapiens (human): INTS8
- Mus musculus (house mouse): Ints8
- Drosophila melanogaster (fruit fly): IntS8
- Caenorhabditis elegans (nematode): ints-8
- Rattus norvegicus (rat): Ints8
- Danio rerio (zebrafish): ints8

References:
- Baillat D et al. Integrator, a multiprotein mediator of small nuclear RNA processing, associates with the C-terminal repeat of RNA polymerase II. Cell 123:265-76 (2005) PMID:16239144
